SPRY1 (sprouty homolog 1, antagonist of FGF signaling (Drosophila))
Signalling relations curated in SPIKE. Organism: Homo sapiens.

- Member of: SPRYs (family)
- Upstream: MIR21 inhibits (-) SPRY1 [Thum 2008, PMID 19043405]
- Interacts with: GRB2 (IP) [PMID 16893902]; CBL (IP) [PMID 16893902]